EC 6.4.1.3: propionyl-CoA carboxylase (BRENDA) (part 1 of 3)
Reaction: ATP + propanoyl-CoA + HCO3- + H+ = ADP + phosphate + (S)-methylmalonyl-CoA
Class: Ligases > Forming carbon-carbon bonds > Ligases that form carbon-carbon bonds (only sub-subclass identified to date)
Synonyms: Propionyl coenzyme A carboxylase, Carboxylase, propional coenzyme A (adenosine triphosphate-hydrolyzing), Propionyl coenzyme A carboxylase (ATP-hydrolyzing), Propionyl coenzyme A carboxylase (adenosine triphosphate-hydrolyzing), Pcase, PCC, Propionyl-CoA carboxylase, PCCase, Propanoyl-CoA:carbon dioxide ligase, acetyl-CoA/propionyl-CoA carboxylase, propionyl-coenzyme A carboxylase, PccB, PccE, AccA3-PccB complex, LA_2736-LA_2735, pccBC, PccA-1, PccB-1, PccA
BRENDA pathways: CO2 fixation in Crenarchaeota; lipid metabolism; methylaspartate cycle; propionate fermentation
KEGG pathways: Biosynthesis of secondary metabolites; Fatty acid biosynthesis; Glyoxylate and dicarboxylate metabolism; Microbial metabolism in diverse environments; Propanoate metabolism; Pyruvate metabolism; Valine, leucine and isoleucine degradation
MetaCyc pathways: 3-hydroxypropanoate cycle; 3-hydroxypropanoate/4-hydroxybutanate cycle; anaerobic energy metabolism (invertebrates, mitochondrial); conversion of succinate to propanoate; fatty acid biosynthesis initiation (type I); jadomycin biosynthesis; methylaspartate cycle; mycolate biosynthesis; propanoyl CoA degradation I

Protein in Homo sapiens: studied in [Lamhonwah 1987, Gravel 1980, Kalousek 1980, Lamhonwah 1989, Stankovic 1993, Kelson 1996, Schrick 2001, Muro 2000, Chloupkova 2000, Muro 2001, Rodriguez-Pombo 2005, Jiang 2005, Stratton 2006, Lee 2009, Sato 2009, Liu 2016]; PCCB (P05166) (cDNA encoding for the alpha subunit; PCCB (P05166): cDNA encoding for the beta subunit) [Chloupkova 2002]; PCCB (P05166), PCCA (P05165) (P05165 i.e. subunit PccA, P05166 i.e. subunit PccB) [Collard 2018]
Natural substrates and products in Homo sapiens: inherited deficiency of the enzyme activity leads to propionicacidemia [Lamhonwah 1989, Kelson 1996]; ATP + propanoyl-CoA + HCO3- -> ADP + phosphate + (S)-methylmalonyl-CoA (key enzyme in catabolic pathways for odd-chain fatty acids and branched chain amino acids) [Schrick 2001, Muro 2000]; ATP + propanoyl-CoA + HCO3- -> ADP + phosphate + (S)-methylmalonyl-CoA (key enzyme in catabolic pathways for odd-chain fatty acids, cholesterol and branched chain amino acids) [Chloupkova 2002, Chloupkova 2000, Muro 2001]
Substrates and products in Homo sapiens: ATP + propanoyl-CoA + HCO3- -> ADP + phosphate + methylmalonyl-CoA [Lamhonwah 1987, Gravel 1980, Kalousek 1980, Lamhonwah 1989, Stankovic 1993, Kelson 1996]; ATP + acetyl-CoA + HCO3- -> ADP + phosphate + malonyl-CoA (at a rate 1.5% that obtained for propionyl-CoA) [Kalousek 1980]; ATP + butanoyl-CoA + HCO3- -> ADP + phosphate + ? [Kalousek 1980]; ATP + propanoyl-CoA + HCO3- -> ADP + phosphate + (S)-methylmalonyl-CoA [Schrick 2001, Chloupkova 2002, Muro 2000, Chloupkova 2000, Muro 2001, Jiang 2005]
Cofactors in Homo sapiens: biotin (biotin-containing enzyme) [Lamhonwah 1987, Kalousek 1980]; biotin (4 mol of biotin bound per mol of enzyme) [Kalousek 1980]; biotin (bound to enzyme) [Schrick 2001, Chloupkova 2002, Muro 2000, Chloupkova 2000, Muro 2001]
Metals and ions in Homo sapiens: K+ (stimulates, Km: 9.4 mM) [Kalousek 1980]; Mg2+ (required to form a complex with ATP) [Chloupkova 2002]
KM in Homo sapiens: 0.08 mM for ATP [Kalousek 1980]; 0.29 mM for propanoyl-CoA [Kalousek 1980]; 1.2 mM for butanoyl-CoA [Kalousek 1980]; 3 mM for HCO3- [Kalousek 1980]; 0.28 mM for propanoyl-CoA (37°C, pH 8.0, mutant enzyme E168K) [Jiang 2005]; 0.33 mM for propanoyl-CoA (37°C, pH 8.0, mutant enzyme R165W) [Jiang 2005]; 0.41 mM for propanoyl-CoA (37°C, pH 8.0, wild-type enzyme) [Jiang 2005]; 0.54 mM for propanoyl-CoA (37°C, pH 8.0, mutant enzyme R410W) [Jiang 2005]; 0.59 mM for propanoyl-CoA (37°C, pH 8.0, mutant enzyme A497V) [Jiang 2005]
Specific activity in Homo sapiens: 27.7 µmol/min/mg [Gravel 1980]; 20 µmol/min/mg [Kalousek 1980]; 7.54 µmol/min/mg (purified mutant enzyme E168K) [Jiang 2005]; 9.93 µmol/min/mg (purified mutant enzyme R165W) [Jiang 2005]; 9.95 µmol/min/mg (purified mutant enzyme R410W) [Jiang 2005]; 23.35 µmol/min/mg (purified wild-type enzyme) [Jiang 2005]; 32.34 µmol/min/mg (purified mutant enzyme A497V) [Jiang 2005]
Localisation in Homo sapiens: mitochondrion [Lamhonwah 1989, Schrick 2001, Chloupkova 2002, Muro 2000, Chloupkova 2000, Collard 2018]
Source tissue in Homo sapiens: liver [Gravel 1980, Kalousek 1980]; cell line 3152 and cell line 13042 [Rodriguez-Pombo 2005]; skin fibroblast [Rodriguez-Pombo 2005]; lymphocyte [Stratton 2006, Lee 2009, Liu 2016]; two-years-old girl with propionic acidemia [Sato 2009]
Variants in Homo sapiens: A497V (significantly increased activity) [Chloupkova 2002]; A513_R514insP (insertion, severe degradation of the subunit) [Chloupkova 2002]; D178H (increased alpha/beta subunit ratio, very low activity) [Chloupkova 2002]; DELTA408 (catalytically inactive) [Chloupkova 2002]; DELTA499 (severe degradation of the subunit) [Chloupkova 2002]; DELTA514 (severe degradation of the subunit) [Chloupkova 2002]; E168K (increased alpha/beta subunit ratio, very low activity) [Chloupkova 2002]; G131R (catalytically inactive) [Chloupkova 2002]; G198D (catalytically inactive) [Chloupkova 2002]; L519P (complete degradation of the subunit) [Chloupkova 2002]; M442T (catalytically inactive) [Chloupkova 2002]; N536D (complete degradation of the subunit) [Chloupkova 2002]; P228L (increased alpha/beta subunit ratio, very low activity) [Chloupkova 2002]; R165W (increased alpha/beta subunit ratio, very low activity) [Chloupkova 2002]; R410W (very low activity) [Chloupkova 2002]; R44P (catalytically inactive) [Chloupkova 2002]; R512C (severe degradation of the subunit) [Chloupkova 2002]; S106R (catalytically inactive) [Chloupkova 2002]; V205D (catalytically inactive) [Chloupkova 2002]; V205D (increased alpha/beta subunit ratio) [Chloupkova 2002]; A487V (no effect on activity) [Muro 2000]; DELTA531 (very low activity) [Muro 2000]; L519P (very low activity) [Muro 2000]; R512C (very low activity) [Muro 2000]; A513_R514insP (insertion between residues 513 and 514 of the beta subunit, leads to partial degradation of the subunit, strongly reduced activity) [Chloupkova 2000]; DELTA499 (beta subunit, leads to partial degradation of the subunit, strongly reduced activity) [Chloupkova 2000]; DELTA514 (beta subunit, leads to partial degradation of the subunit, strongly reduced activity) [Chloupkova 2000]; DELTA531 (beta subunit, no effect) [Chloupkova 2000]; L519P (beta subunit, leads to complete degradation of the subunit, no activity) [Chloupkova 2000]; N536D (beta subunit, leads to complete degradation of the subunit, no activity) [Chloupkova 2000]; R512C (beta subunit, leads to partial degradation of the subunit, strongly reduced activity) [Chloupkova 2000]; A497V (beta subunit, no effect on subunit interactions and activity) [Muro 2001]; DELTA531 (beta subunit, strongly affects subunit interactions, very low activity) [Muro 2001]; E168K (beta subunit, no effect on subunit interactions only when expressed at low temperature (27°C), reduced activity at 37°C) [Muro 2001]
Variants in Homo sapiens: G131R (beta subunit, no effect on subunit interactions only when expressed at low temperature (27°C), reduced activity at 37°C) [Muro 2001]; G198D (beta subunit, no effect on subunit interactions only when expressed at low temperature (27°C) reduced activity at 37°C) [Muro 2001]; L519P (beta subunit, strongly affects subunit interactions, very low activity) [Muro 2001]; N536D (beta subunit, strongly affects subunit interactions, very low activity) [Muro 2001]; R165Q (beta subunit, no effect on subunit interactions and activity) [Muro 2001]; R165W (beta subunit, no effect on subunit interactions only when expressed at low temperature (27°C), reduced activity at 37°C) [Muro 2001]; R512C (beta subunit, strongly affects subunit interactions, very low activity) [Muro 2001]; R67S (beta subunit, no effect on subunit interactions only when expressed at low temperature (27°C), reduced activity at 37°C) [Muro 2001]; S106R (beta subunit, no effect on subunit interactions only when expressed at low temperature (27°C), reduced activity at 37°C) [Muro 2001]; G246V (activity of the mutant enzyme is 12% of the wild-type activity) [Rodriguez-Pombo 2005]; L519P (activity of the mutant enzyme is less than 1% of the wild-type activity) [Rodriguez-Pombo 2005]; intragenic complementation analysis to 15 naturally occuring mutations in the PCCB gene [Rodriguez-Pombo 2005]; R165W (activity of the mutant enzyme is less than 1% of the wild-type activity) [Rodriguez-Pombo 2005]; R410W (activity of the mutant enzyme is 9% of the wild-type activity) [Rodriguez-Pombo 2005]; R512C (activity of the mutant enzyme is less than 1% of the wild-type activity) [Rodriguez-Pombo 2005]; V205D (activity of the mutant enzyme is less than 1% of the wild-type activity) [Rodriguez-Pombo 2005]; W531X (activity of the mutant enzyme is less than 1% of the wild-type activity) [Rodriguez-Pombo 2005]; A497V (polymorphism, 30% higher specific activity than wild-type enzyme) [Jiang 2005]; E168K (mutant enzyme shows 32.3% of the specific activity of purified wild-type enzyme) [Jiang 2005]; R165W (mutant enzyme shows 42.5% of the specific activity of purified wild-type enzyme) [Jiang 2005]; R410W (mutant enzyme shows 42.61% of the specific activity of purified wild-type enzyme) [Jiang 2005]
Subunits in Homo sapiens: x * 75000, biotin-containing subunit, + x * 60000, PAGE after reduction and alkylation [Gravel 1980]; x * 72000, alpha, + x * 56000, beta, SDS-PAGE under reducing conditions [Kalousek 1980]; dodecamer (6 * alpha + 6 * beta) [Schrick 2001, Muro 2000, Chloupkova 2000]; dodecamer (6 alpha and 6 beta subunits) [Chloupkova 2002, Muro 2001]; dodecamer (alpha6beta6) [Jiang 2005]
Molecular weight in Homo sapiens: contains the tripeptide Pro-Met-Pro, 26 residues towards the amino terminus from the biotin attachment site [Lamhonwah 1987]; 60000 Da (x * 75000, biotin-containing subunit, + x * 60000, PAGE after reduction and alkylation) [Gravel 1980]; 75000 Da (x * 75000, biotin-containing subunit, + x * 60000, PAGE after reduction and alkylation) [Gravel 1980]; 56000 Da (x * 72000, alpha, + x * 56000, beta, SDS-PAGE under reducing conditions) [Kalousek 1980]; 72000 Da (x * 72000, alpha, + x * 56000, beta, SDS-PAGE under reducing conditions) [Kalousek 1980]; 540000 Da (gel filtration) [Kalousek 1980]; 800000 Da [Chloupkova 2002]; 800000 Da (gel filtration) [Chloupkova 2000, Jiang 2005]
pH optimum in Homo sapiens: 7.2-8.8 [Kalousek 1980]
pH range in Homo sapiens: 7.2-9.6 (7.2-8.8: maximal activity, 9.6: about 50% of maximal activity) [Kalousek 1980]
pH stability in Homo sapiens: 6.2-8.4 (stable) [Kalousek 1980]
Thermal stability in Homo sapiens: -50-37 °C (stable) [Kalousek 1980]; thermal denaturation is irreversible [Jiang 2005]; 37 °C (30 min, wild-type enzyme is stable, mutant enzymes R165W, E168K and R410W lose 30% of their activity) [Jiang 2005]; 47 °C (30 min, wild-type enzyme is stable, mutant enzyme A497V loses 40% of its activity mutant enzymes R165W, E168K and R410W lose 85% of their activity) [Jiang 2005]; 58 °C (the wild-type enzyme undergoes a cooperative two-state transition between the native and denatured states with a Tm of 57.6°C) [Jiang 2005]
Stability in Homo sapiens: limited proteolysis with trypsin results in slow time-dependent deactivation of the enzyme with preferential cleavage of the smaller subunit [Kalousek 1980]
Cloning in Homo sapiens: correction of enzyme deficiency in pccA fibroblasts [Stankovic 1993]; expression of alpha and beta subunit in Escherichia coli [Kelson 1996]; expressed in Escherichia coli [Chloupkova 2002, Chloupkova 2000]; expressed using a two hybrid system in COS cells [Muro 2000]; expressed in COS-7 cells at 27°C and 37°C [Muro 2001]; expression in Escherichia coli [Jiang 2005, Collard 2018]
Purification in Homo sapiens: recombinant enzymes from Escherichia coli [Chloupkova 2002]; recombinant [Jiang 2005]
Application in Homo sapiens: medicine (propionyl-CoA carboxylase is a sensitive indicator of biotin status) [Stratton 2006]; medicine (living-donor liver transplantation is an effective treatment modality in patients with congenial metabolic liver disease, i. e., propionic acidemia caused by deficiency in propionyl-CoA carboxylase) [Sato 2009]; analysis (method to analyze propionyl-CoA carboxylase activity in phytohemagglutinin stimulated lymphocytes using high performance liquid chromatography. Propionyl-CoA carboxylase activity is unaffected even when lymphocytes are isolated and phytohemagglutinin stimulated after a whole blood sample has been stored at 4°C for 5 days, and the method is useful for the confirmation of propionic acidemia in individuals, and prenatal diagnosis and genetic counseling for the affected families) [Liu 2016]; medicine (treatment of propionic acidemia by import of a biologically active, fully assembled propionyl-CoA carboxylase dodecamer, posttranslationally chemically conjugated with the HIV TAT peptide. TAT-propionyl-CoA carboxylase is transferred into isolated mitochondria, as well as into mitochondria of patient fibroblasts . A single-dose intraperitoneal injection into propionyl-CoA carboxylase-deficient mice decreases the propionylcarnitine/acetylcarnitine (C3/C2) ratio toward the normal level) [Collard 2018]
Names used in Homo sapiens: PCC [Rodriguez-Pombo 2005, Jiang 2005, Lee 2009, Sato 2009]; Propionyl-CoA carboxylase [Lee 2009, Sato 2009]; PccA [Collard 2018]; PccB [Collard 2018]

Protein in Streptomyces coelicolor: A3(2) [Bramwell 1996, Mo 2009]; strains M145, MA4 and MTC21 [Rodriguez 1999]; studied in [Diacovich 2004, Mutka 2006, Zhang 2010]; pccB (Q9X4K7) [Arabolaza 2010]; pccB (Q9X4K7) (beta-subunit) [Vandova 2017]
Natural substrates and products in Streptomyces coelicolor: ATP + propanoyl-CoA + HCO3- -> ADP + phosphate + (S)-methylmalonyl-CoA (important for polyketide and fatty acid synthesis) [Rodriguez 1999]
Substrates and products in Streptomyces coelicolor: ATP + propanoyl-CoA + HCO3- -> ADP + phosphate + methylmalonyl-CoA [Bramwell 1996, Mutka 2006]; ATP + propanoyl-CoA + HCO3- -> ADP + phosphate + (S)-methylmalonyl-CoA [Rodriguez 1999]; ATP + propanoyl-CoA + HCO3- -> ADP + phosphate + (2S)-methylmalonyl-CoA [Zhang 2010]; propionyl-CoA + CO2 -> (2S)-methylmalonyl-CoA [Mo 2009]; acetyl-CoA + CO2 -> ? (the wild type enzyme shows no activity with acetyl-CoA, but mutant enzyme D422I does) [Arabolaza 2010]; butyryl-CoA + CO2 -> ? [Arabolaza 2010]; the wild type enzyme shows no activity with acetyl-CoA [Arabolaza 2010]; propionyl-CoA + CO2 -> (S)-methylmalonyl-CoA [Arabolaza 2010]
Cofactors in Streptomyces coelicolor: biotin (bound to alpha subunit of the enzyme) [Rodriguez 1999]; ATP [Mutka 2006, Zhang 2010]; biotin [Arabolaza 2010]
KM in Streptomyces coelicolor: 0.036 mM for butyryl-CoA (mutant enzyme D422C, in 100 mM potassium phosphate, pH 7.6, at 30°C) [Arabolaza 2010]; 0.056 mM for propionyl-CoA (mutant enzyme D422C, in 100 mM potassium phosphate, pH 7.6, at 30°C) [Arabolaza 2010]; 0.059 mM for butyryl-CoA (mutant enzyme D422A, in 100 mM potassium phosphate, pH 7.6, at 30°C) [Arabolaza 2010]; 0.076 mM for propionyl-CoA (wild type enzyme, in 100 mM potassium phosphate, pH 7.6, at 30°C) [Arabolaza 2010]; 0.077 mM for propionyl-CoA (mutant enzyme D422V, in 100 mM potassium phosphate, pH 7.6, at 30°C) [Arabolaza 2010]; 0.104 mM for butyryl-CoA (wild type enzyme, in 100 mM potassium phosphate, pH 7.6, at 30°C) [Arabolaza 2010]; 0.123 mM for propionyl-CoA (mutant enzyme D422N, in 100 mM potassium phosphate, pH 7.6, at 30°C) [Arabolaza 2010]; 0.159 mM for propionyl-CoA (mutant enzyme D422L, in 100 mM potassium phosphate, pH 7.6, at 30°C) [Arabolaza 2010]; 0.262 mM for propionyl-CoA (mutant enzyme D422A, in 100 mM potassium phosphate, pH 7.6, at 30°C) [Arabolaza 2010]; 0.315 mM for propionyl-CoA (mutant enzyme D422I, in 100 mM potassium phosphate, pH 7.6, at 30°C) [Arabolaza 2010]; 0.317 mM for butyryl-CoA (mutant enzyme D422I, in 100 mM potassium phosphate, pH 7.6, at 30°C) [Arabolaza 2010]; 0.335 mM for acetyl-CoA (mutant enzyme D422I, in 100 mM potassium phosphate, pH 7.6, at 30°C) [Arabolaza 2010]; 0.383 mM for butyryl-CoA (mutant enzyme D422V, in 100 mM potassium phosphate, pH 7.6, at 30°C) [Arabolaza 2010]
Variants in Streptomyces coelicolor: D422A (mutant of the PccB subunit, shows strong preference for butyryl-CoA as substrate) [Arabolaza 2010]; D422C (mutant of the PccB subunit, shows strong preference for butyryl-CoA as substrate) [Arabolaza 2010]; D422I (mutant of the PccB subunit, accepts acetyl-CoA, propionyl-CoA, and butyrl-CoA as substrates, the latter two with lower Vmax/Km values as compared to the wild type enzyme) [Arabolaza 2010]; D422L (mutant of the PccB subunit, the mutants has narrowed down their substrate specificity, accepting only propionyl-CoA as its substrate) [Arabolaza 2010]; D422N (mutant of the PccB subunit, the mutants has narrowed down their substrate specificity, accepting only propionyl-CoA as its substrate) [Arabolaza 2010]; D422V (mutant of the PccB subunit, accepts both propionyl-CoA and butyrl-CoA as substrates but with lower Vmax/Km values as compared to the wild type enzyme) [Arabolaza 2010]
Subunits in Streptomyces coelicolor: multimer (biotin carboxylase (alpha-subunit) and carboxyl transferase (beta-subunit)) [Rodriguez 1999]
Crystal structure in Streptomyces coelicolor: apo and substrate-bound crystal structure of PccB hexamers determined to 2.0-2.8 A. crystallization of PccB in sitting drops at room temperature by vapor diffusion. PccB is the core catalytic beta subunit of the propanoyl-CoA carboxylase multisubunit complex [Diacovich 2004]; sitting drop vapor diffusion method, mutant enzymes D422V and D422Lwith 0.1 M Tris pH 6.5, 2.0 M (NH4)SO4, mutant enzyme D422N with 0.1 M Bis-Tris pH 6.8, 10% (w/v) MPD, 0.2 M (NH4)OAc, mutant enzyme D422C with 0.1 M Na citrate pH 5.6, 0.2 M (NH4)SO4, and mutant enzyme D422A with 0.1 M Bis-Tris pH 6.2, 20% (w/v) PEG3350, 0.2 M (NH4)SO4 [Arabolaza 2010]
Cloning in Streptomyces coelicolor: gene encoding the biotin-containing subunit [Bramwell 1996]; subunits individually cloned and expressed in Escherichia coli DH5alpha [Rodriguez 1999]; expressed in Saccharomyces cerevisiae [Mutka 2006]; expressed in Escherichia coli [Zhang 2010]; into plasmid pSET152 derivative containing an ermE* promoter, yielding pYJ269, expressed in Streptomyces clavuligerus CKD1119 [Mo 2009]; expressed in Escherichia coli BL21 lambda(DE3) cells [Arabolaza 2010]
Purification in Streptomyces coelicolor: recombinant [Diacovich 2004]; nickel affinity column chromatography [Arabolaza 2010]
Application in Streptomyces coelicolor: synthesis (expression of the propionyl-CoA carboxylase complex from Streptomyces coelicolor supports the highest levels of heterologous polyketide production in Escherichia coli. The molar yield of 6-deoxyerythronolide B of Escherichia coli, harboring the wild-type Streptomyces coelicolor propionyl-CoA carboxylase, is 1.2%) [Vandova 2017]
Names used in Streptomyces coelicolor: PCC [Diacovich 2004, Mutka 2006, Zhang 2010, Mo 2009, Arabolaza 2010]; Propionyl-CoA carboxylase [Mo 2009, Arabolaza 2010]; PccB (beta-subunit) [Arabolaza 2010]; PccE (epsilon-subunit) [Arabolaza 2010]; PccB [Vandova 2017]

Protein in Rattus norvegicus: fed a biotin deficient and normal diet [Rodriguez-Melendez 1999]; studied in [Lin 2008]; Pcca (P14882) (Pcca (P14882): SpragueDawley rats) [Ballhausen 2009]
Natural substrates and products in Rattus norvegicus: ATP + propanoyl-CoA + HCO3- -> ADP + phosphate + (S)-methylmalonyl-CoA (key enzyme in catabolic pathways for odd-chain fatty acids and branched chain amino acids) [Rodriguez-Melendez 1999]
Substrates and products in Rattus norvegicus: ATP + propanoyl-CoA + HCO3- -> ADP + phosphate + (S)-methylmalonyl-CoA [Rodriguez-Melendez 1999]
Cofactors in Rattus norvegicus: biotin (bound to enzyme, very low activity when rats fed a biotin deficient diet for more than 2 weeks, in cell culture normal activity recovered 24 h after addition of biotin) [Rodriguez-Melendez 1999]
Function in Rattus norvegicus: metabolism (methylmalonyl-CoA mutase and PCC are key enzmyes in the catabolic pathway of propionate metabolism in the developing and adult rat central nervous system) [Ballhausen 2009]
Expression in Rattus norvegicus: up-regulated (in rat embryos (E15.5 and E18.5), methylmalonyl-CoA mutase and PCC show a much higher expression level in the entire central nervous system than in the liver) [Ballhausen 2009]
Localisation in Rattus norvegicus: mitochondrion [Rodriguez-Melendez 1999]
Source tissue in Rattus norvegicus: brain [Lin 2008, Ballhausen 2009]; brain (in all regions of the adult rat brain) [Ballhausen 2009]; brown adipose tissue [Ballhausen 2009]; brown adipose tissue (embryo, high level) [Ballhausen 2009]; central nervous system (adult, PCC together with methylmalonyl-CoA mutase and in whole rat embryonic central nervous system, both at E15.5 and E18.5) [Ballhausen 2009]; central nervous system (PCCalpha is present in all regions of the central nervous system. PCCalpha is present in the whole embryonic central nervous system, both at E15.5 and E18.5, predominantely in the periventricular zones of telencephalon, midbrain and rhombencephalon) [Ballhausen 2009]; cerebellum (adult, highest level, Purkinje and granular layers) [Ballhausen 2009]; cerebellum (pons, medulla and the Purkinje and granular layers) [Ballhausen 2009]; choroid plexus [Ballhausen 2009]; choroid plexus (adult and embryo) [Ballhausen 2009]; embryo [Ballhausen 2009]; embryo (in embryos (E15.5 and E18.5), PCCalpha shows a much higher expression level in the entire central nervous system than in the liver) [Ballhausen 2009]; hippocampus [Ballhausen 2009]; hippocampus (adult, highest level) [Ballhausen 2009]; hypothalamic nucleus [Ballhausen 2009]; hypothalamic nucleus (adult, highest level) [Ballhausen 2009]; liver (in embryos (E15.5 and E18.5), PCCalpha shows a much higher expression level in the entire central nervous system than in the liver) [Ballhausen 2009]; liver (low levels in the E15.5 embryonic liver) [Ballhausen 2009]; midbrain (adult, highest level, such as the red nucleus and substantia nigra, as well as pons and medulla, and in embryo) [Ballhausen 2009]; midbrain (red nucleus and substantia nigra) [Ballhausen 2009]; in adult, absent from astrocytes, oligodendrocytes and microcapillary endothelial cells (blood-brain barrier). Present in rhombencephalon of embryos [Ballhausen 2009]; PCCalpha is present in choroid plexus epithelium, is absent from astrocytes and oligodendrocytes and in microcapillary endothelial cells (blood brain barrier) [Ballhausen 2009]; neocortex [Ballhausen 2009]; neocortex (adult, highest level) [Ballhausen 2009]; neuron (adult, PCC together with methylmalonyl-CoA mutase, basal ganglia) [Ballhausen 2009]; neuron (both, methylmalonyl-CoA mutase and PCCalpha enzymes are co-expressed in neurons. PCCalpha is present in neurons of basal ganglia) [Ballhausen 2009]; spinal cord [Ballhausen 2009]; spinal cord (embryo) [Ballhausen 2009]; telencephalon (embryo, in the periventricular zones) [Ballhausen 2009]
Source tissue in Rattus norvegicus: thalamic nucleus (adult, highest level) [Ballhausen 2009]; thalamus [Ballhausen 2009]
Subunits in Rattus norvegicus: multimer (alpha,beta, alpha subunit: 72000 Da) [Rodriguez-Melendez 1999]; x * 70000, propionyl-coA carboxylase alpha chain, mass spectrometry [Lin 2008]; propionyl-coA carboxylase alpha chain associates with neurofibromin [Lin 2008]
Molecular weight in Rattus norvegicus: 70000 Da (x * 70000, propionyl-coA carboxylase alpha chain, mass spectrometry) [Lin 2008]; 72000 Da (SDS-PAGE, Western blot analysis) [Ballhausen 2009]; 72000 Da (Western blot analysis, PCCalpha in the adult brain and liver) [Ballhausen 2009]
Names used in Rattus norvegicus: PCC [Ballhausen 2009]; Propionyl-CoA carboxylase [Ballhausen 2009]

References:
[Lamhonwah 1987] Lamhonwah, A.M.; Quan, F.; Gravel, R.A. Sequence homology around the biotin-binding site of human propionyl-CoA carboxylase and pyruvate carboxylase (1987), Arch. Biochem. Biophys., 254, 631-636.
[Gravel 1980] Gravel, R.A.; Lam, F.K.; Mahuran, D.; Kronis, A. Purification of human liver propionyl-CoA carboxylase by carbon tetrachloride extraction and monomeric avidin affinity chromatography (1980), Arch. Biochem. Biophys., 201, 669-673.
[Kalousek 1980] Kalousek, F.; Darigo, M.D.; Rosenberg, L.E. Isolation and characterization of propionyl-CoA carboxylase from normal human liver. Evidence for a protomeric tetramer of nonidentical subunits (1980), J. Biol. Chem., 255, 60-65.
[Lamhonwah 1989] Lamhonwah, A.M.; Mahuran, D.; Gravel, R.A. Human mitochondrial propionyl-CoA carboxylase: localization of the N-terminus of the pro-and mature alpha chains in the deduced primary sequence of a full-length cDNA (1989), Nucleic Acids Res., 17, 4396.
[Bramwell 1996] Bramwell, H.; Hunter, I.S.; Coggins, J.R.; Nimmo, H.G. Propionyl-CoA carboxylase from Streptomyces coelicolor A3(2): cloning of the gene encoding the biotin-containing subunit (1996), Microbiology, 142, 649-655.
[Stankovic 1993] Stankovic, J.; Ledley, F.D. Cloning of functional alpha propionyl CoA carboxylase and correction of enzyme deficiency in pccA fibroblasts (1993), Am. J. Hum. Genet., 52, 144-151.
[Kelson 1996] Kelson, T.L.; Ohura, T.; Kraus, J.P. Chaperonin-mediated assembly of wild-type and mutant subunits of human propionyl-CoA carboxylase expressed in Escherichia coli (1996), Hum. Mol. Genet., 5, 331-337.
[Schrick 2001] Schrick, J.J.; Lingrel, J.B. cDNA cloning, mapping and expression of the mouse propionyl CoA carboxylase beta (pccb), the gene for human type II propionic acidaemia (2001), Gene, 264, 147-152.
[Chloupkova 2002] Chloupkova, M.; Maclean, K.N.; Alkhateeb, A.; Kraus, J.P. Propionic acidemia: analysis of mutant propionyl-CoA carboxylase enzymes expressed in Escherichia coli (2002), Hum. Mutat., 19, 629-640.
[Muro 2000] Muro, S.; Perez, B.; Rodriguez-Pombo, P.; Desviat, L.R.; Perez-Cerda, C.; Ugarte, M. Mutations affecting the beta-beta homomeric interaction in propionic acidaemia: An approach to the determination of the beta-propionyl-CoA carboxylase functional domains (2000), J. Inherit. Metab. Dis., 23, 300-304.
[Rodriguez 1999] Rodriguez, E.; Gramajo, H. Genetic and biochemical characterization of the alpha and beta components of a propionyl-CoA carboxylase complex of Streptomyces coelicolor A3(2) (1999), Microbiology, 145, 3109-3119.
[Rodriguez-Melendez 1999] Rodriguez-Melendez, R.; Perez-Andrade, M.E.; Diaz, A.; Deolarte, A.; Camacho-Arroyo, I.; Ciceron, I.; Ibarra, I.; Velazquez, A. Differential effects of biotin deficiency and replenishment on rat liver pyruvate and propionyl-CoA carboxylases and on their mRNAs (1999), Mol. Genet. Metab., 66, 16-23.
[Chloupkova 2000] Chloupkova, M.; Ravn, K.; Schwartz, M.; Kraus, J.P. Changes in the carboxyl terminus of the beta subunit of human propionyl-CoA carboxylase affect the oligomer assembly and catalysis: expression and characterization of seven patient-derived mutant forms of PCC in Escherichia coli (2000), Mol. Genet. Metab., 71, 623-632.
[Muro 2001] Muro, S.; Perez, B.; Desviat, L.R.; Rodriguez-Pombo, P.; Perez-Cerda, C.; Clavero, S.; Ugarte, M. Effect of PCCB gene mutations on the heteromeric and homomeric assembly of propionyl-CoA carboxylase (2001), Mol. Genet. Metab., 74, 476-483.
[Diacovich 2004] Diacovich, L.; Mitchell, D.L.; Pham, H.; Gago, G.; Melgar, M.M.; Khosla, C.; Gramajo, H.; Tsai, S.C. Crystal structure of the beta-subunit of acyl-CoA carboxylase: structure-based engineering of substrate specificity (2004), Biochemistry, 43, 14027-14036.
[Rodriguez-Pombo 2005] Rodriguez-Pombo, P.; Perez-Cerda, C.; Perez, B.; Desviat, L.R.; Sanchez-Pulido, L.; Ugarte, M. Towards a model to explain the intragenic complementation in the heteromultimeric protein propionyl-CoA carboxylase (2005), Biochim. Biophys. Acta, 1740, 489-498.
[Jiang 2005] Jiang, H.; Rao, K.S.; Yee, V.C.; Kraus, J.P. Characterization of four variant forms of human propionyl-CoA carboxylase expressed in Escherichia coli (2005), J. Biol. Chem., 280, 27719-27727.
[Stratton 2006] Stratton, S.L.; Bogusiewicz, A.; Mock, M.M.; Mock, N.I.; Wells, A.M.; Mock, D.M. Lymphocyte propionyl-CoA carboxylase and its activation by biotin are sensitive indicators of marginal biotin deficiency in humans (2006), Am. J. Clin. Nutr., 84, 384-388.
[Mutka 2006] Mutka, S.C.; Bondi, S.M.; Carney, J.R.; Da Silva, N.A.; Kealey, J.T. Metabolic pathway engineering for complex polyketide biosynthesis in Saccharomyces cerevisiae (2006), FEMS Yeast Res., 6, 40-47.
[Lin 2008] Lin, Y.L.; Hsueh, Y.P. Neurofibromin interacts with CRMP-2 and CRMP-4 in rat brain (2008), Biochem. Biophys. Res. Commun., 369, 747-752.
[Zhang 2010] Zhang, H.; Boghigian, B.A.; Pfeifer, B.A. Investigating the role of native propionyl-CoA and methylmalonyl-CoA metabolism on heterologous polyketide production in Escherichia coli (2010), Biotechnol. Bioeng., 105, 567-573.
[Mo 2009] Mo, S.; Ban, Y.H.; Park, J.W.; Yoo, Y.J.; Yoon, Y.J. Enhanced FK506 production in Streptomyces clavuligerus CKD1119 by engineering the supply of methylmalonyl-CoA precursor (2009), J. Ind. Microbiol. Biotechnol., 36, 1473-1482.
[Lee 2009] Lee, T.M.; Addonizio, L.J.; Barshop, B.A.; Chung, W.K. Unusual presentation of propionic acidaemia as isolated cardiomyopathy (2009), J. Inherit. Metab. Dis., 23, S97-101.
[Ballhausen 2009] Ballhausen, D.; Mittaz, L.; Boulat, O.; Bonafe, L.; Braissant, O. Evidence for catabolic pathway of propionate metabolism in CNS: expression pattern of methylmalonyl-CoA mutase and propionyl-CoA carboxylase alpha-subunit in developing and adult rat brain (2009), Neuroscience, 164, 578-587.
[Sato 2009] Sato, S.; Kasahara, M.; Fukuda, A.; Mizuguchi, K.; Nakagawa, S.; Muguruma, T.; Saito, O.; Karaki, C.; Nakagawa, A.; Yoshii, K.; Horikawa, R. Liver transplantation in a patient with propionic acidemia requiring extra corporeal membrane oxygenation during severe metabolic decompensation (2009), Pediatr. Transplant., 13, 790-793.
[Arabolaza 2010] Arabolaza, A.; Shillito, M.E.; Lin, T.W.; Diacovich, L.; Melgar, M.; Pham, H.; Amick, D.; Gramajo, H.; Tsai, S.C. Crystal structures and mutational analyses of acyl-CoA carboxylase beta subunit of Streptomyces coelicolor (2010), Biochemistry, 49, 7367-7376.
[Liu 2016] Liu, Y.N.; Liu, T.T.; Fan, Y.L.; Niu, D.M.; Chien, Y.H.; Chou, Y.Y.; Lee, N.C.; Hsiao, K.J.; Chiu, Y.H. Measuring propionyl-CoA carboxylase activity in phytohemagglutinin stimulated lymphocytes using high performance liquid chromatography (2016), Clin. Chim. Acta, 453, 13-20 .
[Vandova 2017] Vandova, G.; OBrien, R.; Lowry, B.; Robbins, T.; Fischer, C.; Davis, R.; Khosla, C.; Harvey, C.; Hillenmeyer, M. Heterologous expression of diverse propionyl-CoA carboxylases affects polyketide production in Escherichia coli (2017), J. Antibiot., 70, 859-863 .
[Collard 2018] Collard, R.; Majtan, T.; Park, I.; Kraus, J.P. Import of TAT-conjugated propionyl-CoA carboxylase using models of propionic acidemia (2018), Mol. Cell. Biol., 38, e00491 .